Organism: Homo sapiens
Category: Drug Action

Compounds and other labels in the diagram:
Kanamycin

Pathway: Kanamycin Drug Metabolism Action Pathway (PW145259)